Pathway: 5-methoxycarbonylmethyl-2-thiouridine-tRNA biosynthesis
Organism: Schizosaccharomyces pombe (strain 972 / ATCC 24843) (Fission yeast)

Class: tRNA modification

Member: Cytoplasmic tRNA 2-thiolation protein 2, gene ctu2, UniProt Q9UUC7
  Location: Cytoplasm. Nucleus
  Function: Plays a central role in 2-thiolation of mcm(5)S(2)U at tRNA wobble positions of tRNA(Lys), tRNA(Glu) and tRNA(Gln). May act by forming a heterodimer with ctu1 that ligates sulfur from thiocarboxylated urm1 onto the uridine of tRNAs at wobble position. Prior mcm(5) tRNA modification by the elongator complex is required for 2-thiolation. May also be involved in protein urmylation.
  Evidence for the pathway: by sequence model
Member: Elongator complex protein 1, gene elp1, UniProt O59704
  Location: Cytoplasm
  Function: Component of the elongator complex, a multiprotein complex which is required for multiple tRNA modifications, including mcm5U (5-methoxycarbonylmethyl uridine), mcm5s2U (5-methoxycarbonylmethyl-2-thiouridine), and ncm5U (5-carbamoylmethyl uridine) (PubMed:22768388). The elongator complex catalyzes formation of carboxymethyluridine in the wobble base at position 34 in tRNAs (PubMed:29332244). ELP1 binds to tRNA, mediating interaction of the elongator complex with tRNA (By similarity).
  Evidence for the pathway: experimental (PMID:22768388)
Member: Elongator complex protein 2, gene elp2, UniProt O94533
  Location: Cytoplasm. Nucleus
  Function: Component of the elongator complex which is required for multiple tRNA modifications, including mcm5U (5-methoxycarbonylmethyl uridine), mcm5s2U (5-methoxycarbonylmethyl-2-thiouridine), and ncm5U (5-carbamoylmethyl uridine) (PubMed:29332244). The elongator complex catalyzes formation of carboxymethyluridine in the wobble base at position 34 in tRNAs (PubMed:29332244).
  Evidence for the pathway: curator inference (PMID:29332244)
Member: Elongator complex protein 3, gene elp3, UniProt O14023, EC 2.3.1.311
  uridine(34) in tRNA + acetyl-CoA + S-adenosyl-L-methionine + H2O => 5-(carboxymethyl)uridine(34) in tRNA + 5'-deoxyadenosine + L-methionine + CoA + 2 H(+) [RHEA:61020]
  Cofactors: [4Fe-4S] cluster
  Location: Cytoplasm
  Evidence for the pathway: experimental (PMID:22768388)
Member: Elongator complex protein 4, gene elp4, UniProt Q9USP1
  Location: Cytoplasm. Nucleus
  Function: Component of the elongator complex, a multiprotein complex which is required for multiple tRNA modifications, including mcm5U (5-methoxycarbonylmethyl uridine), mcm5s2U (5-methoxycarbonylmethyl-2-thiouridine), and ncm5U (5-carbamoylmethyl uridine) (PubMed:22768388). The elongator complex catalyzes formation of carboxymethyluridine in the wobble base at position 34 in tRNAs (PubMed:29332244).
  Evidence for the pathway: experimental (PMID:22768388)
Member: Elongator complex protein 6 homolog, gene elp6, UniProt O74385
  Location: Cytoplasm. Nucleus
  Function: Component of the elongator complex which is required for multiple tRNA modifications, including mcm5U (5-methoxycarbonylmethyl uridine), mcm5s2U (5-methoxycarbonylmethyl-2-thiouridine), and ncm5U (5-carbamoylmethyl uridine) (PubMed:22768388). The elongator complex catalyzes formation of carboxymethyluridine in the wobble base at position 34 in tRNAs (PubMed:29332244).
  Evidence for the pathway: experimental (PMID:22768388)
Member: Elongator complex protein 5, gene iki1, UniProt O94495
  Location: Cytoplasm. Nucleus
  Function: Component of the elongator complex, a multiprotein complex which is required for multiple tRNA modifications, including mcm5U (5-methoxycarbonylmethyl uridine), mcm5s2U (5-methoxycarbonylmethyl-2-thiouridine), and ncm5U (5-carbamoylmethyl uridine) (By similarity). The elongator complex catalyzes formation of carboxymethyluridine in the wobble base at position 34 in tRNAs (PubMed:29332244).
  Evidence for the pathway: curator inference (PMID:29332244)
Member: Cytoplasmic tRNA 2-thiolation protein 1, gene ncs6, UniProt O94282, EC 2.7.7.-
  Location: Cytoplasm
  Function: Plays a central role in 2-thiolation of mcm(5)S(2)U at tRNA wobble positions of tRNA(Lys), tRNA(Glu) and tRNA(Gln). Directly binds tRNAs and probably acts by catalyzing adenylation of tRNAs, an intermediate required for 2-thiolation. It is unclear whether it acts as a sulfurtransferase that transfers sulfur from thiocarboxylated urm1 onto the uridine of tRNAs at wobble position. Prior mcm(5) tRNA modification by the elongator complex is required for 2-thiolation. May also be involved in protein urmylation.
  Evidence for the pathway: by sequence model
Member: Adenylyltransferase and sulfurtransferase uba4, gene uba4, UniProt Q09810, EC 2.7.7.-, 2.8.1.-
  Cofactors: Zn(2+)
  Location: Cytoplasm, cytosol
  Function: Plays a central role in 2-thiolation of mcm(5)S(2)U at tRNA wobble positions of cytosolic tRNA(Lys), tRNA(Glu) and tRNA(Gln). Acts by mediating the C-terminal thiocarboxylation of sulfur carrier URM1. Its N-terminus first activates URM1 as acyl-adenylate (-COAMP), then the persulfide sulfur on the catalytic cysteine is transferred to URM1 to form thiocarboxylation (-COSH) of its C-terminus. The reaction probably involves hydrogen sulfide that is generated from the persulfide intermediate and that acts as a nucleophile towards URM1. Subsequently, a transient disulfide bond is formed. Does not use thiosulfate as sulfur donor; NFS1 probably acting as a sulfur donor for thiocarboxylation reactions. Prior mcm(5) tRNA modification by the elongator complex is required for 2-thiolation. May also be involved in protein urmylation.
  Evidence for the pathway: by sequence model
Member: Ubiquitin-related modifier 1, gene urm1, UniProt Q9P3U9
  Location: Cytoplasm
  Function: Acts as a sulfur carrier required for 2-thiolation of mcm(5)S(2)U at tRNA wobble positions of cytosolic tRNA(Lys), tRNA(Glu) and tRNA(Gln). Serves as sulfur donor in tRNA 2-thiolation reaction by being thiocarboxylated (-COSH) at its C-terminus by the MOCS3 homolog UBA4. The sulfur is then transferred to tRNA to form 2-thiolation of mcm(5)S(2)U. Prior mcm(5) tRNA modification by the elongator complex is required for 2-thiolation. Also acts as a ubiquitin-like protein (UBL) that is covalently conjugated via an isopeptide bond to lysine residues of target proteins such as AHP1. The thiocarboxylated form serves as substrate for conjugation and oxidative stress specifically induces the formation of UBL-protein conjugates.
  Evidence for the pathway: by sequence model
